Nrf2 cytoprotective signaling pathway
Nrf2, a Guardian of Healthspan and Gatekeeper of Species Longevity. Kaitlyn N. Lewis, et al. Integr Comp Biol. 2010 Nov;50(5):829-843. PMC2965188, F2

The Nrf2 cytoprotective signaling pathway. This pathway regulates transcription of a variety of cellular defenses that bolster an organism’s response to stresses normally encountered during metabolism as well as protect against unexpected cellular insults from environmental toxins. Following its biosynthesis in the endoplasmic reticulum, Nrf2 may translocate directly into the nucleus (as indicated by the arrow) where it transactivates its target genes, thereby contributing to their constitutive expression. Steady state levels of Nrf2 are determined primarily through modulation of its continuous proteasomal degradation following ubiquitination by Cullin-3/Rbx1. Under homeostatic conditions Nrf2 is bound in the cytoplasm to Keap1 an E3 ubiquitin ligase substrate adaptor that targets Nrf2 for degradation. Under stressful conditions, conformational changes in Keap1 block the ubiquitylation of Nrf2, increasing both the half-life of Nrf2 and the size of the free Nrf2 pool, allowing more Nrf2 to translocate into the nucleus, bind to the ARE/EpRE and induce expression of a multitude of cytoprotective enzymes, including GSTs and NQO1 and those that increase GSH biosynthesis. Not surprisingly, depletion and deregulation of this pathway and or downstream components is implicated in diverse pathological conditions, many of which show increased incidence with age (e.g., diabetes, cancer, and neurodegeneration). We predict that this pathway is constitutively upregulated in longer-lived species.

Possible Homo sapiens genes, matched automatically to the figure's text: KEAP1, MAF, RBX1
